EC 1.1.1.298: 3-hydroxypropionate dehydrogenase (NADP+) (BRENDA) (part 1 of 2)
Synonyms: 3-HIBADH, 3-hydroxyisobutyrate dehydrogenase, 3-hydroxypropionate dehydrogenase, bi-functional malonyl-CoA reductase, malonate semialdehyde reductase, malonate semialdehyde reductase (NADPH), malonic semialdehyde reductase, malonyl-CoA reductase, MCR, More, MSAR, Msed_1993
BRENDA pathways: CO2 fixation in Crenarchaeota; alanine metabolism
KEGG pathways: Microbial metabolism in diverse environments; Propanoate metabolism; Pyrimidine metabolism; beta-Alanine metabolism
MetaCyc pathways: 3-hydroxypropanoate cycle; 3-hydroxypropanoate/4-hydroxybutanate cycle; acrylate degradation I; beta-alanine biosynthesis II; beta-alanine degradation III; glyoxylate assimilation; propanoyl-CoA degradation II; uracil degradation III

Protein in Bacillus cereus: gene MmsB; MmsB gene [Yao 2009]
Natural substrates and products in Bacillus cereus: 3-hydroxypropanoate + NADP+ <=> 3-oxopropanoate + NADPH + H+ [Yao 2009]; 3-hydroxypropanoate + NADP+ <=> malonate semialdehyde + NADPH + H+ [Yao 2009]; MmsB from Bacillus cereus exhibits 3-hydroxyisobutyrate dehydrogenase, EC 1.1.1.31, as well as 3-hydroxypropionate dehydrogenase activity [Yao 2009]; the enzyme is a 3-hydroxyisobutyrate dehydrogenase, 3-HIBADH, EC1.1.1.31, that also utilizes 3-hydroxypropionate as substrate. It catalyzes not only the oxidation of 3-hydroxyisobutyrate but also of L-serine, D-threonine, and other 3-hydroxyacid derivatives [Yao 2009]
Substrates and products in Bacillus cereus: 3-hydroxypropanoate + NAD+ <=> malonate semialdehyde + NADH + H+ [Yao 2009]; 3-hydroxypropanoate + NAD+ -> malonate-semialdehyde + NADH + H+ [Yao 2009]; 3-hydroxypropanoate + NADP+ -> malonate-semialdehyde + NADPH + H+ (3-hydroxyisobutyrate dehydrogenase, EC 1.1.1.31, additionally exhibits 3-hydroxypropionate dehydrogenase activity) [Yao 2009]; 3-hydroxypropanoate + NADP+ <=> malonate semialdehyde + NADPH + H+ (product: spectrophotometric product determination) [Yao 2009]
Cofactors in Bacillus cereus: NAD+ (NADP+ is preferred over NAD+) [Yao 2009]; NAD+ (more active with NADP+ than NAD+) [Yao 2009]; NADH [Yao 2009]; NADP+ [Yao 2009]; NADP+ (NADP+ is preferred over NAD+) [Yao 2009]; NADP+ (more active with NADP+ than NAD+) [Yao 2009]; NADPH [Yao 2009]
Metals and ions in Bacillus cereus: no metal ion requirement [Yao 2009]; up to 0.2 mM, no effect on activity: MnSO4, CuSO4, CaCl2, MgSO4, and FeSO4 [Yao 2009]; no metal ion requirement, no effects by 0.2 mM MnSO4, CuSO4, CaCl2, MgSO4, and FeSO4 [Yao 2009]
Inhibitors (-) in Bacillus cereus: not inhibitory: EDTA and ethylene glykol, up to 0.2 mM [Yao 2009]; Zn (0.2 mM, 60% inhibition) [Yao 2009]; Zn2+ (60% inhibition at 0.2 mM) [Yao 2009]
KM in Bacillus cereus: steady-state kinetics, overview [Yao 2009]; steady-state kinetic analysis, overview [Yao 2009]; 0.25 mM for NADP+ (pH 8.5, 37°C) [Yao 2009]; 0.25 mM for NADP+ (pH 8.5, 37°C, recombinant enzyme) [Yao 2009]; 2.4 mM for NAD+ (pH 8.5, 37°C) [Yao 2009]; 2.4 mM for NAD+ (pH 8.5, 37°C, recombinant enzyme) [Yao 2009]; 16.8 mM for 3-hydroxypropionate (pH 8.5, 37°C) [Yao 2009]; 16.8 mM for 3-hydroxypropanoate (pH 8.5, 37°C) [Yao 2009]; 16.8 mM for 3-hydroxypropionate (pH 8.5, 37°C, recombinant enzyme) [Yao 2009]
kcat in Bacillus cereus: 0.21 s-1 for 3-hydroxypropionate (pH 8.5, 37°C) [Yao 2009]; 0.21 s-1 for 3-hydroxypropanoate (pH 8.5, 37°C) [Yao 2009]; 0.21 s-1 for 3-hydroxypropionate (pH 8.5, 37°C, recombinant enzyme) [Yao 2009]
kcat/KM in Bacillus cereus: 0.0125 mM-1 s-1 for 3-hydroxypropionate (pH 8.5, 37°C) [Yao 2009]; 0.0125 mM-1 s-1 for 3-hydroxypropanoate (pH 8.5, 37°C) [Yao 2009]; 0.0125 mM-1 s-1 for 3-hydroxypropionate (pH 8.5, 37°C, recombinant enzyme) [Yao 2009]
Specific activity in Bacillus cereus: 8.7 µmol/min/mg (pH 8.5, 37°C) [Yao 2009]; 8.8 µmol/min/mg (purified recombinant enzyme, pH 8.5, 37°C) [Yao 2009]
Function in Bacillus cereus: physiological function (the enzyme is a 3-hydroxyisobutyrate dehydrogenase, 3-HIBADH, EC1.1.1.31, that also utilizes 3-hydroxypropionate as substrate. It catalyzes not only the oxidation of 3-hydroxyisobutyrate but also of L-serine, D-threonine, and other 3-hydroxyacid derivatives. 3-HIBADH may have the similar function to 3-hydroxypropionate dehydrogenase in vivo and be the key enzyme in an autotrophic CO2 fixation pathway, the 3-hydroxypropionate cycle) [Yao 2009]
Subunits in Bacillus cereus: x * 32000, SDS-PAGE [Yao 2009]; x * 32000, recombinant enzyme, SDS-PAGE [Yao 2009]
Molecular weight in Bacillus cereus: 32000 Da (x * 32000, SDS-PAGE) [Yao 2009]; 32000 Da (x * 32000, recombinant enzyme, SDS-PAGE) [Yao 2009]
pH optimum in Bacillus cereus: 8.8 [Yao 2009]; 8.8-9 [Yao 2009]
pH range in Bacillus cereus: 7-10 (activity range) [Yao 2009]; 8.2 (about 30% of maximum acticity) [Yao 2009]; 9 (about 65% of maximum activity) [Yao 2009]
Temperature optimum in Bacillus cereus: 37 °C [Yao 2009]; 37 °C (assay at) [Yao 2009]
Temperature range in Bacillus cereus: 35-45 °C (90% of maximal activity within this range) [Yao 2009]; 35-45 °C (activity range) [Yao 2009]; 35-45 °C (more than 90% of maximum activity) [Yao 2009]
Thermal stability in Bacillus cereus: 37-45 °C (purified enzyme, over 90% activity remaining after 30 min) [Yao 2009]; 45 °C (30 min, stable) [Yao 2009]; 45 °C (30 min, purified enzyme, completely stable) [Yao 2009]; 55 °C (3 min, about 40% residual activity) [Yao 2009]; 55 °C (3 min, purified enzyme, significant denaturation and inactivation) [Yao 2009]; 55 °C (purified enzyme, 30 min, partial denaturation) [Yao 2009]
Cloning in Bacillus cereus: expression in Escherichia coli strain BL21 [Yao 2009]; MmsB gene, overexpression in Escherichia coli strain BL21, subcloning in strain DH5alpha [Yao 2009]
Purification in Bacillus cereus: native enzyme 100fold by ammonium sulfate fractionation, and hydrophobic interaction and anion exchange chromatography [Yao 2009]; recombinant enzyme from Escherichia coli strain BL21 96fold by ammonium sulfate fractionation, hydrophobic interaction and anion exchange chromatography, followed by ultrafiltration [Yao 2009]
Names used in Bacillus cereus: 3-HIBADH [Yao 2009]; 3-hydroxyisobutyrate dehydrogenase [Yao 2009]; 3-hydroxypropionate dehydrogenase [Yao 2009]

Protein in Chloroflexus aurantiacus: studied in [Strauss 1993]; bifunctional enzyme which catalyzes the two-step reduction from malonyl-CoA to malonate semialdehyde and from malonate semialdehyde to 3-hydroxypropionate [Huegler 2002]; mcr (Q6QQP7) (gene mcr) [Rathnasingh 2012]; mcr (Q6QQP7) (bifunctional enzyme) [Lee 2018, Liu 2017, Ji 2018, Liang 2019, Nguyen 2020, Takayama 2018]
Natural substrates and products in Chloroflexus aurantiacus: 3-hydroxypropanoate + NADP+ <=> malonate-semialdehyde + NADPH + H+ [Strauss 1993]; malonate-semialdehyde + NADPH + H+ <=> 3-hydroxypropionate + NADP+ [Strauss 1993]; enzyme is part of an autotrophic CO2 fixation pathway in which acetyl-CoA is carboxylated and reductively converted via 3-hydroxypropionate to propionyl-CoA. Propionyl-CoA is carboxylated and converted via succinyl-CoA and CoA transfer to malyl-CoA. Malyl-CoA is cleaved to acetyl-CoA and glyoxylate. Thereby, the first CO, acceptor molecule acetyl-CoA is regenerated, completing the cycle and the net CO, fixation product glyoxylate is released [Strauss 1993]; malonate semialdehyde + NADPH + H+ -> 3-hydroxypropionate + NADP+ [Rathnasingh 2012]; the malonyl-CoA reductase, MCR, from Chloroflexus aurantiacus is bifunctional, it forms malonyl-CoA from malonyl-semialdehyde, EC 1.2.1.75, and subsequently catalyzes the formation of 3-hydroxypropionate, EC 1.1.1.298 [Rathnasingh 2012]; malonate semialdehyde + NADPH + H+ -> 3-hydroxypropanoate + NADP+ [Lee 2018, Liu 2017, Ji 2018, Liang 2019, Nguyen 2020, Takayama 2018]
Substrates and products in Chloroflexus aurantiacus: bifunctional enzyme which catalyzes the two-step reduction from malonyl-CoA to malonate semialdehyde and from malonate semialdehyde to 3-hydroxypropionate [Huegler 2002]; the bifunctional enzyme shows malonate semialdehyde reduction activity and also malonyl-CoA reduction activity, EC 1.2.1.75. The C-terminal subdomain MCR-C reduces malonyl-CoA to malonate semialdehyde, while the N-terminal subdomain MCR-N reduces malonate semialdehyde to 3-HP [Takayama 2018]
Cofactors in Chloroflexus aurantiacus: no cofactor: NAD+ [Strauss 1993]; NADP+ [Strauss 1993]; NADPH [Strauss 1993, Huegler 2002, Lee 2018, Liu 2017, Ji 2018, Liang 2019, Takayama 2018]; no cofactor: NADH [Huegler 2002]; NADPH (dependent on) [Rathnasingh 2012]
Metals and ions in Chloroflexus aurantiacus: Ca2+ (stimulation) [Huegler 2002]; Fe2+ (stimulation) [Huegler 2002]; Mg2+ (stimulation) [Huegler 2002]; Mg2+ (required) [Rathnasingh 2012]
Inhibitors (-) in Chloroflexus aurantiacus: EDTA (90% inhibition) [Huegler 2002]
Specific activity in Chloroflexus aurantiacus: 0.002 µmol/min/mg (substrate 3-hydroxypropionate, pH 9.0, 45°C) [Strauss 1993]; 0.04 µmol/min/mg (substrate malonate-semialdehyde, pH 9.0, 45°C) [Strauss 1993]; 10 µmol/min/mg (purified recombinant enzyme, pH 7.8, 55°C) [Rathnasingh 2012]
Function in Chloroflexus aurantiacus: physiological function (the organism assimilates CO2 by the 3-hydroxypropionate cycle, and malonyl-CoA reductase is an essential enzyme for the cycle) [Rathnasingh 2012]; metabolism (the bifunctional enzyme from Chloroflexus aurantiacus synthesizes 3-hydroxypropionate (3-HP) from acetate via malonyl-CoA in the malonyl-CoA reductase pathway, enzyme MCR shows malonyl-CoA reductase activity and converts malonyl-CoA to malonate semialdehyde and CoA using NADPH, cf. EC 1.2.1.75. The malonate semialdehyde is then reduced to 3-hydroxypropionic acid, overview) [Lee 2018]; metabolism (the bifunctional enzyme from Chloroflexus aurantiacus synthesizes 3-hydroxypropionate (3-HP) from malonyl-CoA via the malonyl-CoA reductase pathway, it shows malonyl-CoA reductase activity and converts malonyl-CoA to malonate semialdehyde and CoA using NADPH, cf. EC 1.2.1.75. The malonate semialdehyde is then reduced to 3-hydroxypropionic acid. 3HP can be produced from several intermediates, such as glycerol, malonyl-CoA, and beta-alanine. Among all these biosynthetic routes, the malonyl-CoA pathway has some distinct advantages, including a broad feedstock spectrum, thermodynamic feasibility, and redox neutrality. Comparison of the different metabolic routes for 3HP biosynthesis from glycerol or glucose, overview) [Liu 2017]; physiological function (the bifunctional enzyme from Chloroflexus aurantiacus synthesizes 3-hydroxypropionate (3-HP) from malonyl-CoA via the malonyl-CoA reductase pathway, it shows malonyl-CoA reductase activity and converts malonyl-CoA to malonate semialdehyde and CoA using NADPH, cf. EC 1.2.1.75. The malonate semialdehyde is then reduced to 3-hydroxypropionic acid, overview) [Liu 2017, Ji 2018]; metabolism (the bifunctional enzyme from Chloroflexus aurantiacus synthesizes 3-hydroxypropionate (3-HP) from malonyl-CoA via the malonyl-CoA reductase pathway, it shows malonyl-CoA reductase activity and converts malonyl-CoA to malonate semialdehyde and CoA using NADPH, cf. EC 1.2.1.75. The malonate semialdehyde is then reduced to 3-hydroxypropionic acid, overview) [Ji 2018]; metabolism (3-hydroxypropionic acid (3HP) production via MCR dependent pathway, overview. The bifunctional enzyme shows malonate semialdehyde reduction activity and also malonyl-CoA reduction activity, EC 1.2.1.75) [Nguyen 2020]
Source tissue in Chloroflexus aurantiacus: the enzyme is most active in autotrophically grown Chloroflexus aurantiacus at 57°C [Liu 2017]
Variants in Chloroflexus aurantiacus: for the efficient conversion of acetate to 3-hydroxypropionate(3-HP), heterologous mcr (encoding malonyl-CoA reductase) mutant N940V/K1106W/S1114R from Chloroflexus aurantiacus is initially introduced into Escherichia coli. Then, the acetate assimilating pathway and glyoxylate shunt pathway are activated by overexpressing acs (encoding acetyl-CoA synthetase) and deleting iclR (encoding the glyoxylate shunt pathway repressor). Because a key precursor malonyl-CoA is also consumed for fatty acid synthesis, carbon flux to fatty acid synthesis is inhibited by adding cerulenin, which dramatically improves 3-HP production. Method evaluation and optimization, overview [Lee 2018]; N940V/K1106W/S1114R (site-directed mutagenesis, the mutant shows increased enzyme activity compared to wild-type enzyme) [Lee 2018]; 3-hydroxypropionate (3HP) is an attractive platform chemical, serving as a precursor to a variety of commodity chemicals like acrylate and acrylamide, as well as a monomer of a biodegradable plastic. It can be used to establish a sustainable way to produce these commercially important chemicals and materials, fermentative production of 3HP is widely investigated in recent years. Reconstruction of the malonyl-CoA pathway in Escherichia coli employing acetyl-CoA carboxylase (ACC) for the conversion of acetyl-CoA into malonyl-CoA, which is converted into 3HP with a two-step reduction catalyzed by malonyl-CoA reductase (MCR) that converts malonyl-CoA to malonate semialdehyde and CoA (EC 1.2.1.75), malonate semialdehyde is then reduced to 3-hydroxypropionic acid. Redirection of carbon flux toward 3HP biosynthesis by metabolic engineering e.g. through manipulation of various regulation factors controlling central carbon metabolism, such as CsrB, SgrS and ArcA, or through inhibition of the activity of 3-oxoacyl-ACP synthase I and II with the antibiotic cerulenin to suppress fatty acids biosynthesis, or through improving catalysis of key enzymes, enhancing cofactor and energy supply, and promoting catalytic efficiency of MCR. Compared to Escherichia coli, Saccharomyces cerevisiae is the better host [Liu 2017]; the malonyl-CoA reductase pathway involving the enzyme is successfully constructed in Saccharomyces cerevisiae, developments in 3-hydroxypropionate production using yeast as an industrial host, method, overview. Requirement of improving the supply of the cofactor NADPH due to high expense of NADPH [Ji 2018]; production of 3-hydroxypropionate using a novel malonyl-CoA-mediated biosynthetic pathway in genetically engineered Escherichia coli strain. Heterologously coexpressing the mutant of malonyl-CoA reductase (MCR) from Chloroflexus aurantiacus and malonyl-CoA synthetase (MatB) from Rhodopseudomonas palustris in the Escherichia coli C43 (DE3) strain. To further enhance the production of 3-HP, native transhydrogenase (PntAB) and NAD kinase (YfjB) genes are expressed to increase the NADPH supply in Escherichia coli. The final genetically modified strain SGN78 shows a significant improvement in malonate utilization and produced 1.20 g/l of 3-HP in the flask culture. Identification of suitable malonate transporters in Rhodobacter capsulatus and Sinorhizobium meliloti, and coexpression of transporter MatB in Escherichia coli. The enzyme activity increases when the N-terminal and C-terminal regions of MCR are separated by fusing a flexible linker (GGGGS) between the two enzymatic units. Optimization of fermentation conditions and improvement of NADPH supply increase 3-HP production rate [Liang 2019]
Variants in Chloroflexus aurantiacus: N940V/K1106W/S1114R (site-directed mutagenesis, mutant N940V/K1106W/S1114R improves the catalytic efficiency by 14.2fold over the wild-type) [Liang 2019]; engineering of type II methanotroph Methylosinus trichosporium strain OB3b for 3-hydroxypropionic acid (3HP) production by reconstructing malonyl-CoA pathway through heterologous expression of Chloroflexus aurantiacus malonyl-CoA reductase (MCR), a bifunctional enzyme. Engineering of the supply of malonyl-CoA precursors by overexpressing endogenous acetyl-CoA carboxylase (ACC), substantially enhancing the production of 3HP. Overexpression of biotin protein ligase (BPL) and malic enzyme (NADP+-ME) leads to 22.7% and 34.5% increase, respectively, in 3HP titer in ACC-overexpressing cells. Also, the acetyl-CoA carboxylation bypass route is reconstructed to improve 3HP productivity. Coexpression of methylmalonyl-CoA carboxyltransferase (MMC) of Propionibacterium freudenreichii and phosphoenolpyruvate carboxylase (PEPC), which provides the MMC precursor, further improves the 3HP titer. The highest 3HP production of 49 mg/l in the OB3b-MCRMP strain overexpressing MCR, MMC and PEPC results in a 2.4fold improvement of titer compared with that in the only MCR-overexpressing strain. 60.59 mg/l of 3HP are obatined in 42 h using the OB3b-MCRMP strain through bioreactor operation, with a 6.36fold increase of volumetric productivity compared than that in the flask cultures [Nguyen 2020]; enhancing 3-hydroxypropionic acid production in combination with sugar supply engineering by cell surface-display and metabolic engineering of Schizosaccharomyces pombe. 3-HP production from glucose and cellobiose via the malonyl-CoA pathway, the mcr gene, encoding the bifunctional malonyl-CoA reductase of Chloroflexus aurantiacus, is dissected into two functionally distinct fragments, and the activities of the encoded protein are balanced. The MCR-C fragment reduces malonyl-CoA to malonate semialdehyde, while the MCR-N fragment reduces malonate semialdehyde to 3-HP. To increase the cellular supply of malonyl-CoA and acetyl-CoA, genes encoding endogenous aldehyde dehydrogenase, acetyl-CoA synthase from Salmonella enterica, and endogenous pantothenate kinase are introduced. The resulting strain produces 3-HP at 1.0 g/l from a culture starting at a glucose concentration of 50 g/l. We also engineered the sugar supply by displaying beta-glucosidase (BGL) on the yeast cell surface. When grown on 50 g/l cellobiose, the beta-glucosidase-displaying strain consumes cellobiose efficiently and produces 3-HP at 3.5 g/l. Under fed-batch conditions starting from cellobiose, this strain produces 3-HP at up to 11.4 g/l, corresponding to a yield of 11.2% [Takayama 2018]
Subunits in Chloroflexus aurantiacus: dimer (2 * 145000, SDS-PAGE) [Huegler 2002]; homodimer [Liang 2019]
Molecular weight in Chloroflexus aurantiacus: 145000 Da (2 * 145000, SDS-PAGE) [Huegler 2002]; 300000 Da (gel filtration) [Huegler 2002]
pH optimum in Chloroflexus aurantiacus: 7.8 [Huegler 2002, Rathnasingh 2012]
pH range in Chloroflexus aurantiacus: 6.5-8.5 (more than 50% of maximla acitivty within) [Huegler 2002]; 6.5-8.5 (half-maximal activity at pH 6.5 and pH 8.5) [Rathnasingh 2012]
Temperature optimum in Chloroflexus aurantiacus: 50-57 °C [Rathnasingh 2012]
Temperature range in Chloroflexus aurantiacus: 37-60 °C (63% of maximal activity at 60°C, maximal activity at 50°C, about 30% at 37°C) [Rathnasingh 2012]
Stability in Chloroflexus aurantiacus: enzyme is oxygen insensitive but sensitive to repeated freezing and thawing [Huegler 2002]
Storage in Chloroflexus aurantiacus: -20°C, presence of 10% (vol/vol) glycerol, stable for weeks [Huegler 2002]
Cloning in Chloroflexus aurantiacus: gene mcr, functional expression in Escherichia coli under the T5 promoter control leading to production of 3-hydroxypropionate, coexpression with the nicotinamide nucleotide transhydrogenase that converts NADH to NADPH, required by MCR [Rathnasingh 2012]; gene mcr, recombinant expression in Escherichia coli strain BL21(DE3), coexpression of acetyl-CoA synthetase [Lee 2018]; gene mcr, recombinant expression of MCR enzyme mutant in Escherichia coli strain CE43(DE3), coexpression with malonyl-CoA synthetase (MatB) from Rhodopseudomonas palustris, native transhydrogenase (PntAB), and NAD kinase (YfjB) [Liang 2019]; gene mcr, recombinant expression of the Chloroflexus aurantiacus enzyme in Methylosinus trichosporium strain OB3b, subcloning in Escherichia coli strain DH5alpha [Nguyen 2020]; gene mcr, separate recombinant expression of the N- and C-terminal subdomains of the enzyme, MCR-C and MCR-N, in Schizosaccharomyces pombe strain FY12804/NBRP, coexpression of acetyl-CoA synthase, gene acsSE, and aldehyde dehydrogenase, gene atd1, under the control of the cam1 promoter [Takayama 2018]
Purification in Chloroflexus aurantiacus: recombinant enzyme from Escherichia coli [Rathnasingh 2012]
Application in Chloroflexus aurantiacus: synthesis (the enzyme is very useful for 3-hydroxypropionate biosynthesis and production) [Liu 2017]; synthesis (developments in 3-hydroxypropionate (HP) production involving the enzyme using Saccharomyces cerevisiae as an industrial host. By combining genome-scale engineering tools, malonyl-CoA biosensors and optimization of downstream fermentation, the production of 3-HP in yeast has the potential to reach or even exceed the yield of chemical production) [Ji 2018]
Names used in Chloroflexus aurantiacus: malonyl-CoA reductase [Huegler 2002]; MCR [Lee 2018, Liu 2017, Ji 2018, Liang 2019, Nguyen 2020, Takayama 2018]; see also EC 1.2.1.75 [Lee 2018, Liu 2017, Ji 2018, Liang 2019, Takayama 2018]; malonyl-CoA reductase (UniProt) [Liu 2017, Ji 2018, Liang 2019, Takayama 2018]

Protein in Metallosphaera sedula: Msed_1993 (A4YI81) [Kockelkorn 2009]; studied in [Berg 2007]
Natural substrates and products in Metallosphaera sedula: malonate semialdehyde + NADPH + H+ -> 3-hydroxypropanoate + NADP+ (the enzyme participates in the 3-hydroxypropionate/4-hydroxybutyrate cycle, an autotrophic CO2 fixation pathway found in some thermoacidophilic archaea) [Kockelkorn 2009]
Substrates and products in Metallosphaera sedula: malonate semialdehyde + NADH + H+ -> 3-hydroxypropanoate + NAD+ (NADH can partially substitute (20% activity) for NADPH) [Kockelkorn 2009]; malonate semialdehyde + NADPH + H+ -> 3-hydroxypropanoate + NADP+ (NADH can partially substitute (20% activity) for NADPH) [Kockelkorn 2009]; succinic semialdehyde, acetaldehyde, butyraldehyde, propionaldehyde, or glutaraldehyde do not serve as a substrate [Kockelkorn 2009]; malonate semialdehyde + NADPH -> 3-hydroxypropionate + NADP+ [Berg 2007]
Cofactors in Metallosphaera sedula: NADH (NADH can partially substitute (20% activity) for NADPH) [Kockelkorn 2009]; NADPH (NADH can partially substitute (20% activity) for NADPH) [Kockelkorn 2009]; NADPH [Berg 2007]
Metals and ions in Metallosphaera sedula: addition of Zn2+ (0-0.04 mM) or Mg2+or Mn2+(0-5 mM) to the enzyme assay mixture neither stimulates nor inactivates the enzyme [Kockelkorn 2009]
KM in Metallosphaera sedula: 0.07 mM for NADPH (pH 7.4, 65°C) [Kockelkorn 2009]; 0.07 mM for malonate semialdehyde (pH 7.4, 65°C) [Kockelkorn 2009]
kcat in Metallosphaera sedula: 115 s-1 for NADPH (pH 7.4, 65°C) [Kockelkorn 2009]; 115 s-1 for malonate semialdehyde (pH 7.4, 65°C) [Kockelkorn 2009]
Specific activity in Metallosphaera sedula: 200 µmol/min/mg (pH 7.4, 65°C, heterologously expressed enzyme) [Kockelkorn 2009]; 1.5 µmol/min/mg (65°C) [Berg 2007]
Function in Metallosphaera sedula: metabolism (the enzyme participates in the 3-hydroxypropionate/4-hydroxybutyrate cycle, an autotrophic CO2 fixation pathway found in some thermoacidophilic archaea) [Kockelkorn 2009]; physiological function (enzyme is part of an autotrophic 3-hydroxypropionate/4-hydroxybutyrate carbon dioxide assimilation pathway in Metallospaera sedula. In the pathway, CO2 is fixed with acetyl-CoA/propionyl-CoA carboxylase as key carboxylating enzyme. One acetyl-CoA and two bicarbonate molecules are reductively converted via 3-hydroxypropionate to succinyl-CoA) [Berg 2007]
Expression in Metallosphaera sedula: up-regulated (the specific activity of this conversion in autotrophically grown cells is 1.8 microM/min * mg protein, whereas in heterotrophically grown cells the specific activity is 0.35 microM/min * mg protein) [Kockelkorn 2009]
Source tissue in Metallosphaera sedula: culture condition:autotrophically-grown cell (low activity in heterotrophically-grown cell) [Kockelkorn 2009]
Subunits in Metallosphaera sedula: homotrimer (3 * 33000, SDS-PAGE) [Kockelkorn 2009]
Molecular weight in Metallosphaera sedula: 33000 Da (3 * 33000, SDS-PAGE) [Kockelkorn 2009]; 105000 Da (gel filtration) [Kockelkorn 2009]
pH optimum in Metallosphaera sedula: 6.7 (optimum pH at 65°C) [Kockelkorn 2009]; 7.4 (asay at) [Kockelkorn 2009]
Temperature optimum in Metallosphaera sedula: 65 °C (assay at) [Kockelkorn 2009]; 75 °C [Kockelkorn 2009]
Cloning in Metallosphaera sedula: expression in Escherichia coli Rosetta 2(DE3) [Kockelkorn 2009]
Names used in Metallosphaera sedula: malonic semialdehyde reductase [Kockelkorn 2009]; Msed_1993 (locus name) [Kockelkorn 2009]; malonate semialdehyde reductase (NADPH) [Berg 2007]

Protein in Erythrobacter dokdonensis: A0A1A7BFR5 (Porphyrobacter dokdonensis) [Son 2020]
Natural substrates and products in Erythrobacter dokdonensis: malonate semialdehyde + NADPH + H+ -> 3-hydroxypropanoate + NADP+ [Son 2020]
Substrates and products in Erythrobacter dokdonensis: the bifunctional malonyl-CoA reductase catalyzes the formation of malonate semialdehyde from malonyl-CoA, EC 1.2.1.75, and the reduction of malonate semialdehyde to 3-hydroxypropionate, molecular mechanism of the conversion of malonyl-CoA to 3-HP in the bacterial 3-HP pathway, substrate binding docking simulations, overview [Son 2020]
Cofactors in Erythrobacter dokdonensis: NADPH (the NADPH cofactor bound in MCR N-terminal domain is stabilized by hydrogen bonds with the side chains of Arg55, Arg59, Asp84, Asn151, Tyr744 and Lys195, and the main chains of Asn34, Leu35, Gly85, Asn111, Gly113 and Ile224, and by interaction with C-terminal resdiues by hydrogen bonds with the side chains of Ser88, Arg611, Arg612, Asp646, Tyr744 and Lys748, and the main chains of Ser588, Ala589, Ile591, Arg611, Arg612, Val647, Asn673 and Val776, cofactor binding site structure, overview) [Son 2020]
Function in Erythrobacter dokdonensis: evolution (distribution of bifunctional MCR in bacteria and comparison with archaeal MCR and MSAR, overview) [Son 2020]; metabolism (enzymes involved in archaeal and bacterial 3-HP pathway and their structures, overview) [Son 2020]; Tyr191 is the catalytic residue, active site structure, substrate binding mode, overview. Structure comparison with the archaeal MCR from Sulfurisphaera tokodaii (StMCR) [Son 2020]
Subunits in Erythrobacter dokdonensis: homodimer (subunit structures and interaction analysis) [Son 2020]; olecular architecture of the full-length MCR, modeling, overview [Son 2020]
Crystal structure in Erythrobacter dokdonensis: crystallization trials of the full-length MCR fail, thus production of the N-terminal domain (MCRND, Met1-Pro567) and the C-terminal domain (MCRCD, Gly568-Val1230) separately, X-ray diffraction structure determination and analysis at resolutions of 2.20 and 1.80 A, respectively, by a single-wavelength anomalous dispersion (SAD) method [Son 2020]
Names used in Erythrobacter dokdonensis: bi-functional malonyl-CoA reductase [Son 2020]; malonate semialdehyde reductase [Son 2020]; MCR [Son 2020]; see also EC 1.2.1.75 [Son 2020]; MSAR [Son 2020]

Protein in Escherichia coli: studied in [Ji 2018]
Natural substrates and products in Escherichia coli: malonate semialdehyde + NADPH + H+ -> 3-hydroxypropanoate + NADP+ [Ji 2018]
Cofactors in Escherichia coli: NADPH [Ji 2018]
Function in Escherichia coli: metabolism (the enzyme from Escherichia coli synthesizes 3-hydroxypropionate (3-HP) from malonate semialdehyde via the beta-alanine pathway, overview. The transformation of beta-alanine to malonic semialdehyde relies on GABT (gamma-aminobutyrate transaminase) and BAPAT (beta-alanine-pyruvate aminotransferase)) [Ji 2018]
Variants in Escherichia coli: the beta-alanine pathway involving the enzyme is successfully constructed in Saccharomyces cerevisiae, developments in 3-hydroxypropionate production using yeast as an industrial host, method, overview [Ji 2018]
Application in Escherichia coli: synthesis (developments in 3-hydroxypropionate (HP) production involving the enzyme using Saccharomyces cerevisiae as an industrial host. By combining genome-scale engineering tools, malonyl-CoA biosensors and optimization of downstream fermentation, the production of 3-HP in yeast has the potential to reach or even exceed the yield of chemical production) [Ji 2018]

Protein in Metallosphaera sedula DSM 5348: Msed_1993 (A4YI81) [Kockelkorn 2009]
Natural substrates and products in Metallosphaera sedula DSM 5348: malonate semialdehyde + NADPH + H+ -> 3-hydroxypropanoate + NADP+ (the enzyme participates in the 3-hydroxypropionate/4-hydroxybutyrate cycle, an autotrophic CO2 fixation pathway found in some thermoacidophilic archaea) [Kockelkorn 2009]
Substrates and products in Metallosphaera sedula DSM 5348: malonate semialdehyde + NADH + H+ -> 3-hydroxypropanoate + NAD+ (NADH can partially substitute (20% activity) for NADPH) [Kockelkorn 2009]; malonate semialdehyde + NADPH + H+ -> 3-hydroxypropanoate + NADP+ (NADH can partially substitute (20% activity) for NADPH) [Kockelkorn 2009]; succinic semialdehyde, acetaldehyde, butyraldehyde, propionaldehyde, or glutaraldehyde do not serve as a substrate [Kockelkorn 2009]

References:
[Strauss 1993] Strauss, G.; Fuchs, G. Enzymes of a novel autotrophic carbon dioxide fixation pathway in the phototrophic bacterium Chloroflexus aurantiacus, the 3-hydroxypropionate cycle (1993), Eur. J. Biochem., 215, 633-643.
[Yao 2009] Yao, T.; Xu, L.; Ying, H.; Huang, H.; Yan, M. The catalytic property of 3-hydroxyisobutyrate dehydrogenase from Bacillus cereus on 3-hydroxypropionate (2009), Appl. Biochem. Biotechnol., 160, 694-703.
[Huegler 2002] Huegler, M.; Menendez, C.; Schaegger, H.; Fuchs, G. Malonyl-coenzyme A reductase from Chloroflexus aurantiacus, a key enzyme of the 3-hydroxypropionate cycle for autotrophic CO(2) fixation (2002), J. Bacteriol., 184, 2404-2410.
[Kockelkorn 2009] Kockelkorn, D.; Fuchs, G. Malonic semialdehyde reductase, succinic semialdehyde reductase, and succinyl-coenzyme A reductase from Metallosphaera sedula: Enzymes of the autotrophic 3-hydroxypropionate/4-hydroxybutyrate cycle in Sulfolobales (2009), J. Bacteriol., 191, 6352-6362.
[Berg 2007] Berg, I.A.; Kockelkorn, D.; Buckel, W.; Fuchs, G. A 3-hydroxypropionate/4-hydroxybutyrate autotrophic carbon dioxide assimilation pathway in Archaea (2007), Science, 318, 1782-1786.
[Rathnasingh 2012] Rathnasingh, C.; Raj, S.M.; Lee, Y.; Catherine, C.; Ashok, S.; Park, S. Production of 3-hydroxypropionic acid via malonyl-CoA pathway using recombinant Escherichia coli strains (2012), J. Biotechnol., 157, 633-640.
[Lee 2018] Lee, J.; Cha, S.; Kang, C.; Lee, G.; Lim, H.; Jung, G. Efficient conversion of acetate to 3-hydroxypropionic acid by engineered Escherichia coli (2018), Catalysts, 8, 525 .
[Liu 2017] Liu, C.; Ding, Y.; Xian, M.; Liu, M.; Liu, H.; Ma, Q.; Zhao, G. Malonyl-CoA pathway a promising route for 3-hydroxypropionate biosynthesis (2017), Crit. Rev. Biotechnol., 37, 933-941 .
[Son 2020] Son, H.F.; Kim, S.; Seo, H.; Hong, J.; Lee, D.; Jin, K.S.; Park, S.; Kim, K.J. Structural insight into bi-functional malonyl-CoA reductase (2020), Environ. Microbiol., 22, 752-765 .
[Ji 2018] Ji, R.Y.; Ding, Y.; Shi, T.Q.; Lin, L.; Huang, H.; Gao, Z.; Ji, X.J. Metabolic engineering of yeast for the production of 3-hydroxypropionic acid (2018), Front. Microbiol., 9, 2185 .
[Liang 2019] Liang, B.; Sun, G.; Wang, Z.; Xiao, J.; Yang, J. Production of 3-hydroxypropionate using a novel malonyl-CoA-mediated biosynthetic pathway in genetically engineered E. coli strain (2019), Green Chem., 21, 6103-6115 .
[Nguyen 2020] Nguyen, D.T.N.; Lee, O.K.; Lim, C.; Lee, J.; Na, J.G.; Lee, E.Y. Metabolic engineering of type II methanotroph, Methylosinus trichosporium OB3b, for production of 3-hydroxypropionic acid from methane via a malonyl-CoA reductase-dependent pathway (2020), Metab. Eng., 59, 142-150 .
[Takayama 2018] Takayama, S.; Ozaki, A.; Konishi, R.; Otomo, C.; Kishida, M.; Hirata, Y.; Matsumoto, T.; Tanaka, T.; Kondo, A. Enhancing 3-hydroxypropionic acid production in combination with sugar supply engineering by cell surface-display and metabolic engineering of Schizosaccharomyces pombe (2018), Microb. Cell Fact., 17, 176 .